iECBD_1354: Membrane Lipid Metabolism
Organism: Escherichia coli 'BL21-Gold(DE3)pLysS AG'
52 reactions and 15 genes.

1. Acyl-CoA dehydrogenase (butanoyl-CoA) (ACOAD1f), EC 1.3.99.3, 1.3.8.1, 1.3.99.-, 1.3.3.6, 1.3.8.7
   Butanoyl-CoA + FAD <-> Crotonoyl-CoA + FADH2  (cytosol)
   Genes: ECBD_3401

2. 3-hydroxyacyl-CoA dehydratase (3-hydroxybutanoyl-CoA) (ECOAH1), EC 4.2.1.150, 4.2.1.17, 4.2.1.55
   (S)-3-Hydroxybutanoyl-CoA <-> Crotonoyl-CoA + H2O  (cytosol)
   Genes: ECBD_4179 or ECBD_1319

3. Acyl-CoA dehydrogenase (hexanoyl-CoA) (ACOAD2f), EC 1.3.99.3
   FAD + Hexanoyl-CoA (n-C6:0CoA) <-> FADH2 + Trans-Hex-2-enoyl-CoA  (cytosol)
   Genes: ECBD_3401

4. 3-hydroxyacyl-CoA dehydratase (3-hydroxyhexanoyl-CoA) (ECOAH2), EC 4.2.1.17, 4.2.1.74
   (S)-3-Hydroxyhexanoyl-CoA <-> H2O + Trans-Hex-2-enoyl-CoA  (cytosol)
   Genes: ECBD_4179 or ECBD_1319

5. Acyl-CoA dehydrogenase (octanoyl-CoA) (ACOAD3f), EC 1.3.99.3, 1.3.99.-, 1.3.3.6, 1.3.8.8, 1.3.8.7
   FAD + Octanoyl-CoA (n-C8:0CoA) <-> FADH2 + Trans-Oct-2-enoyl-CoA  (cytosol)
   Genes: ECBD_3401

6. 3-hydroxyacyl-CoA dehydratase (3-hydroxyoctanoyl-CoA) (ECOAH3), EC 4.2.1.17, 4.2.1.74
   (S)-3-Hydroxyoctanoyl-CoA <-> H2O + Trans-Oct-2-enoyl-CoA  (cytosol)
   Genes: ECBD_4179 or ECBD_1319

7. Acyl-CoA dehydrogenase (decanoyl-CoA) (ACOAD4f), EC 1.3.99.3
   Decanoyl-CoA (n-C10:0CoA) + FAD <-> Trans-Dec-2-enoyl-CoA + FADH2  (cytosol)
   Genes: ECBD_3401

8. 3-hydroxyacyl-CoA dehydratase (3-hydroxydecanoyl-CoA) (ECOAH4), EC 4.2.1.17, 4.2.1.74
   (S)-3-Hydroxydecanoyl-CoA <-> Trans-Dec-2-enoyl-CoA + H2O  (cytosol)
   Genes: ECBD_4179 or ECBD_1319

9. Acyl-CoA dehydrogenase (dodecanoyl-CoA) (ACOAD5f), EC 1.3.99.3, 1.3.99.-, 1.3.3.6, 1.3.8.8, 1.3.8.7
   Dodecanoyl-CoA (n-C12:0CoA) + FAD <-> Trans-Dodec-2-enoyl-CoA + FADH2  (cytosol)
   Genes: ECBD_3401

10. 3-hydroxyacyl-CoA dehydratase (3-hydroxydodecanoyl-CoA) (ECOAH5), EC 4.2.1.17, 4.2.1.74
   (S)-3-Hydroxydodecanoyl-CoA <-> Trans-Dodec-2-enoyl-CoA + H2O  (cytosol)
   Genes: ECBD_4179 or ECBD_1319

11. Acyl-CoA dehydrogenase (tetradecanoyl-CoA) (ACOAD6f), EC 1.3.99.3, 1.3.8.9, 1.3.99.-, 1.3.3.6, 1.3.8.8, 1.3.8.7
   FAD + Tetradecanoyl-CoA (n-C14:0CoA) <-> FADH2 + Trans-Tetradec-2-enoyl-CoA  (cytosol)
   Genes: ECBD_3401

12. 3-cis-2-trans-enoyl-CoA isomerase (CTECOAI6_copy1), EC 5.3.3.8
   Tetradecenoyl-CoA (n-C14:1CoA) <-> Trans-Tetradec-2-enoyl-CoA  (cytosol)
   Genes: ECBD_4179

13. 3-hydroxyacyl-CoA dehydratase (3-hydroxytetradecanoyl-CoA) (ECOAH6), EC 4.2.1.17, 4.2.1.74
   (S)-3-Hydroxytetradecanoyl-CoA <-> H2O + Trans-Tetradec-2-enoyl-CoA  (cytosol)
   Genes: ECBD_4179 or ECBD_1319

14. Acyl-CoA dehydrogenase (octadecanoyl-CoA) (ACOAD8f)
   FAD + Stearoyl-CoA (n-C18:0CoA) <-> FADH2 + Trans-Octadec-2-enoyl-CoA  (cytosol)
   Genes: ECBD_3401

15. 3-cis-2-trans-enoyl-CoA isomerase (CTECOAI8_copy1), EC 5.3.3.8
   Octadecenoyl-CoA (n-C18:1CoA) <-> Trans-Octadec-2-enoyl-CoA  (cytosol)
   Genes: ECBD_4179

16. 3-hydroxyacyl-CoA dehydratase (3-hydroxyoctadecanoyl-CoA) (ECOAH8), EC 4.2.1.134, 4.2.1.17
   (S)-3-Hydroxyoctadecanoyl-CoA <-> H2O + Trans-Octadec-2-enoyl-CoA  (cytosol)
   Genes: ECBD_4179 or ECBD_1319

17. 3-cis-2-trans-enoyl-CoA isomerase (CTECOAI7_copy1), EC 5.3.3.8
   Hexadecenoyl-CoA (n-C16:1CoA) <-> Trans-Hexadec-2-enoyl-CoA  (cytosol)
   Genes: ECBD_4179

18. Acyl-CoA dehydrogenase (hexadecanoyl-CoA) (ACOAD7f), EC 1.3.99.3, 1.3.8.9, 1.3.99.-, 1.3.3.6, 1.3.8.8, 1.3.8.7
   FAD + Palmitoyl-CoA (n-C16:0CoA) <-> FADH2 + Trans-Hexadec-2-enoyl-CoA  (cytosol)
   Genes: ECBD_3401

19. 3-hydroxyacyl-CoA dehydratase (3-hydroxyhexadecanoyl-CoA) (ECOAH7), EC 4.2.1.17, 4.2.1.74
   (S)-3-Hydroxyhexadecanoyl-CoA <-> H2O + Trans-Hexadec-2-enoyl-CoA  (cytosol)
   Genes: ECBD_4179 or ECBD_1319

20. 3-cis-2-trans-enoyl-CoA isomerase (CTECOAI8_copy2), EC 5.3.3.8
   Octadecenoyl-CoA (n-C18:1CoA) -> Trans-Octadec-2-enoyl-CoA  (cytosol)
   Genes: ECBD_4179

21. 3-cis-2-trans-enoyl-CoA isomerase (CTECOAI7_copy2), EC 5.3.3.8
   Hexadecenoyl-CoA (n-C16:1CoA) -> Trans-Hexadec-2-enoyl-CoA  (cytosol)
   Genes: ECBD_4179

22. 3-cis-2-trans-enoyl-CoA isomerase (CTECOAI6_copy2), EC 5.3.3.8
   Tetradecenoyl-CoA (n-C14:1CoA) -> Trans-Tetradec-2-enoyl-CoA  (cytosol)
   Genes: ECBD_4179

23. Acetyl-CoA C-acetyltransferase (ACACT1r), EC 2.3.1.9
   2 Acetyl-CoA <-> Acetoacetyl-CoA + CoA  (cytosol)
   Genes: ECBD_1435 or ECBD_1318 or ECBD_4180

24. 3-hydroxyacyl-CoA dehydrogenase (acetoacetyl-CoA) (HACD1), EC 1.1.1.35
   Acetoacetyl-CoA + H+ + NADH <-> (S)-3-Hydroxybutanoyl-CoA + NAD+  (cytosol)
   Genes: ECBD_4179 or ECBD_1319

25. 3-hydroxyacyl-CoA dehydrogenase (acetoacetyl-CoA) (HACD1i), EC 1.1.1.35
   (S)-3-Hydroxybutanoyl-CoA + NAD+ -> Acetoacetyl-CoA + H+ + NADH  (cytosol)
   Genes: ECBD_4179 or ECBD_1319

26. Acetyl-CoA C-acyltransferase (butanoyl-CoA) (r) (ACACT2r), EC 2.3.1.9, 2.3.1.16
   Acetyl-CoA + Butanoyl-CoA <-> 3-Oxohexanoyl-CoA + CoA  (cytosol)
   Genes: ECBD_1318 or ECBD_4180

27. 3-hydroxyacyl-CoA dehydrogenase (3-oxohexanoyl-CoA) (HACD2), EC 1.1.1.35, 1.1.1.211
   3-Oxohexanoyl-CoA + H+ + NADH <-> (S)-3-Hydroxyhexanoyl-CoA + NAD+  (cytosol)
   Genes: ECBD_4179 or ECBD_1319

28. 3-hydroxyacyl-CoA dehydrogenase (3-oxohexanoyl-CoA) (HACD2i), EC 1.1.1.35, 1.1.1.211
   (S)-3-Hydroxyhexanoyl-CoA + NAD+ -> 3-Oxohexanoyl-CoA + H+ + NADH  (cytosol)
   Genes: ECBD_4179 or ECBD_1319

29. Acetyl-CoA C-acyltransferase (hexanoyl-CoA) (r) (ACACT3r), EC 2.3.1.9
   Acetyl-CoA + Hexanoyl-CoA (n-C6:0CoA) <-> 3-Oxooctanoyl-CoA + CoA  (cytosol)
   Genes: ECBD_1318 or ECBD_4180

30. 3-hydroxyacyl-CoA dehydrogenase (3-oxooctanoyl-CoA) (HACD3), EC 1.1.1.35, 1.1.1.211
   3-Oxooctanoyl-CoA + H+ + NADH <-> (S)-3-Hydroxyoctanoyl-CoA + NAD+  (cytosol)
   Genes: ECBD_4179 or ECBD_1319

31. 3-hydroxyacyl-CoA dehydrogenase (3-oxooctanoyl-CoA) (HACD3i), EC 1.1.1.35, 1.1.1.211
   (S)-3-Hydroxyoctanoyl-CoA + NAD+ -> 3-Oxooctanoyl-CoA + H+ + NADH  (cytosol)
   Genes: ECBD_1319 or ECBD_4179

32. Acetyl-CoA C-acyltransferase (octanoyl-CoA) (r) (ACACT4r), EC 2.3.1.9, 2.3.1.16
   Acetyl-CoA + Octanoyl-CoA (n-C8:0CoA) <-> 3-Oxodecanoyl-CoA + CoA  (cytosol)
   Genes: ECBD_1318 or ECBD_4180

33. 3-hydroxyacyl-CoA dehydrogenase (3-oxodecanoyl-CoA) (HACD4), EC 1.1.1.35, 1.1.1.211
   3-Oxodecanoyl-CoA + H+ + NADH <-> (S)-3-Hydroxydecanoyl-CoA + NAD+  (cytosol)
   Genes: ECBD_4179 or ECBD_1319

34. 3-hydroxyacyl-CoA dehydrogenase (3-oxodecanoyl-CoA) (HACD4i), EC 1.1.1.35, 1.1.1.211
   (S)-3-Hydroxydecanoyl-CoA + NAD+ -> 3-Oxodecanoyl-CoA + H+ + NADH  (cytosol)
   Genes: ECBD_4179 or ECBD_1319

35. Acetyl-CoA C-acyltransferase (decanoyl-CoA) (r) (ACACT5r), EC 2.3.1.9
   Acetyl-CoA + Decanoyl-CoA (n-C10:0CoA) <-> 3-Oxododecanoyl-CoA + CoA  (cytosol)
   Genes: ECBD_1318 or ECBD_4180

36. 3-hydroxyacyl-CoA dehydrogenase (3-oxododecanoyl-CoA) (HACD5), EC 1.1.1.35, 1.1.1.211
   3-Oxododecanoyl-CoA + H+ + NADH <-> (S)-3-Hydroxydodecanoyl-CoA + NAD+  (cytosol)
   Genes: ECBD_4179 or ECBD_1319

37. 3-hydroxyacyl-CoA dehydrogenase (3-oxododecanoyl-CoA) (HACD5i), EC 1.1.1.35, 1.1.1.211
   (S)-3-Hydroxydodecanoyl-CoA + NAD+ -> 3-Oxododecanoyl-CoA + H+ + NADH  (cytosol)
   Genes: ECBD_4179 or ECBD_1319

38. Acetyl-CoA C-acyltransferase (dodecanoyl-CoA) (r) (ACACT6r), EC 2.3.1.9, 2.3.1.16
   Acetyl-CoA + Dodecanoyl-CoA (n-C12:0CoA) <-> 3-Oxotetradecanoyl-CoA + CoA  (cytosol)
   Genes: ECBD_1318 or ECBD_4180

39. 3-hydroxyacyl-CoA dehydrogenase (3-oxotetradecanoyl-CoA) (HACD6), EC 1.1.1.35, 1.1.1.211
   3-Oxotetradecanoyl-CoA + H+ + NADH <-> (S)-3-Hydroxytetradecanoyl-CoA + NAD+  (cytosol)
   Genes: ECBD_4179 or ECBD_1319

40. 3-hydroxyacyl-CoA dehydrogenase (3-oxotetradecanoyl-CoA) (HACD6i), EC 1.1.1.35, 1.1.1.211
   (S)-3-Hydroxytetradecanoyl-CoA + NAD+ -> 3-Oxotetradecanoyl-CoA + H+ + NADH  (cytosol)
   Genes: ECBD_4179 or ECBD_1319

41. Acetyl-CoA C-acyltransferase (tetradecanoyl-CoA) (r) (ACACT7r), EC 2.3.1.9, 2.3.1.16, 2.3.1.155
   Acetyl-CoA + Tetradecanoyl-CoA (n-C14:0CoA) <-> 3-Oxohexadecanoyl-CoA + CoA  (cytosol)
   Genes: ECBD_1318 or ECBD_4180

42. 3-hydroxyacyl-CoA dehydrogenase (3-oxohexadecanoyl-CoA) (HACD7), EC 1.1.1.35, 1.1.1.211
   3-Oxohexadecanoyl-CoA + H+ + NADH <-> (S)-3-Hydroxyhexadecanoyl-CoA + NAD+  (cytosol)
   Genes: ECBD_4179 or ECBD_1319

43. 3-hydroxyacyl-CoA dehydrogenase (3-oxohexadecanoyl-CoA) (HACD7i), EC 1.1.1.35, 1.1.1.211
   (S)-3-Hydroxyhexadecanoyl-CoA + NAD+ -> 3-Oxohexadecanoyl-CoA + H+ + NADH  (cytosol)
   Genes: ECBD_4179 or ECBD_1319

44. Acetyl-CoA acyltransferase (hexadecanoyl-CoA), (r) (ACACT8r)
   3-Oxooctadecanoyl-CoA + CoA <-> Acetyl-CoA + Palmitoyl-CoA (n-C16:0CoA)  (cytosol)
   Genes: ECBD_1318 or ECBD_4180

45. Acetyl-CoA carboxylase (ACCOAC), EC 6.4.1.2
   Acetyl-CoA + ATP + Bicarbonate -> ADP + H+ + Malonyl CoA + Phosphate  (cytosol)
   Genes: ECBD_3434 and ECBD_1343 and ECBD_0490 and ECBD_0489

46. Malonyl-CoA-ACP transacylase (MCOATA), EC 2.3.1.85, 2.3.1.86, 2.3.1.0, 2.3.1.39, 2.3.1.-
   Acyl carrier protein + Malonyl CoA <-> CoA + Malonyl-[acyl-carrier protein]  (cytosol)
   Genes: ECBD_2507 and ECBD_2509

47. Beta-ketoacyl-ACP synthase (KAS14), EC 2.3.1.180, 2.3.1.85, 2.3.1.86, 2.3.1.179, 2.3.1.-, 2.3.1.41
   Acetyl-ACP + H+ + Malonyl-[acyl-carrier protein] -> Acyl carrier protein + Acetoacetyl-ACP + CO2  (cytosol)
   Genes: ECBD_1336 or ECBD_2506

48. Acetyl-CoA ACP transacylase (ACOATA), EC 2.3.1.180, 2.3.1.85, 2.3.1.86, 2.3.1.179, 2.3.1.-, 2.3.1.38, 2.3.1.41
   Acyl carrier protein + Acetyl-CoA <-> Acetyl-ACP + CoA  (cytosol)
   Genes: ECBD_2507 and ECBD_2510

49. Beta-ketoacyl-ACP synthase (2) (KAS15), EC 2.3.1.180
   Acetyl-CoA + H+ + Malonyl-[acyl-carrier protein] -> Acetoacetyl-ACP + CO2 + CoA  (cytosol)
   Genes: ECBD_2510

50. Malonyl-ACP decarboxylase (MACPD), EC 4.1.1.87
   H+ + Malonyl-[acyl-carrier protein] -> Acetyl-ACP + CO2  (cytosol)
   Genes: ECBD_1336

51. 3-hydroxyacyl-CoA dehydrogenase (3-oxooctadecanoyl-CoA), peroxisomal (HACD8), EC 1.1.1.35
   3-Oxooctadecanoyl-CoA + H+ + NADH <-> (S)-3-Hydroxyoctadecanoyl-CoA + NAD+  (cytosol)
   Genes: ECBD_4179 or ECBD_1319

52. 3-hydroxyacyl-CoA dehydrogenase (3-oxooctadecanoyl-CoA) (HACD8i), EC 1.1.1.35
   (S)-3-Hydroxyoctadecanoyl-CoA + NAD+ -> 3-Oxooctadecanoyl-CoA + H+ + NADH  (cytosol)
   Genes: ECBD_4179 or ECBD_1319

Genes: ECBD_1435, ECBD_1318, ECBD_4180, ECBD_3434, ECBD_1343, ECBD_0490, ECBD_0489, ECBD_3401, ECBD_2507, ECBD_2510, ECBD_4179, ECBD_1319, ECBD_1336, ECBD_2506, ECBD_2509